Reaction: (9Z,12Z,15Z)-Octadecatrienoic acid + Oxygen <=> 9(S)-HPOT
KEGG reaction R07864

## Equation
(9Z,12Z,15Z)-Octadecatrienoic acid + Oxygen <=> 9(S)-HPOT

## Compounds
- Oxygen (C00007, O2)
- (9Z,12Z,15Z)-Octadecatrienoic acid (C06427, C18H30O2)
- 9(S)-HPOT (C16321, C18H30O4)

## Substrate-product pairs
- (9Z,12Z,15Z)-Octadecatrienoic acid / 9(S)-HPOT (RC00561)

## Pathways
- alpha-Linolenic acid metabolism (map00592)
- Biosynthesis of secondary metabolites (map01110)

## Enzymes
- 1.99.2.2 Transferred to (EC 1.13.11.12)

## Orthologs
- lipoxygenase (LOX2S, K00454): Arabidopsis LOX3, LOX6, LOX4, LOX2
